A KEGG ortholog group

Reactions catalysed:
  ATP + di-trans,poly-cis-Undecaprenol <=> ADP + di-trans,poly-cis-Undecaprenyl phosphate (R05626)

Pathways:
  Peptidoglycan biosynthesis (map00550)

Functional classification:
  Enzymes > 2. Transferases > 2.7  Transferring phosphorus-containing groups > 2.7.1  Phosphotransferases with an alcohol group as acceptor > 2.7.1.66  this ortholog

This ortholog is undecaprenol kinase.
KEGG ortholog K00887
Symbol: dgkA
EC: 2.7.1.66

Genes in model organisms:
  Bacillus subtilis subsp. subtilis 168: dgkA

Cross-references:
  COG: COG0818
  GO: 0009038

References:
  Jerga A et al. Identification of a soluble diacylglycerol kinase required for lipoteichoic acid production in Bacillus subtilis. J Biol Chem 282:21738-45 (2007) doi:10.1074/jbc.M703536200
